C cycle pathways across different alpine grasslands
Plateau Pika Disturbance Changes Soil Bacterial Functions and Exoenzyme Abundance to Modulate the C Cycle Pathway in Alpine Grasslands. Jing Li, et al. Int J Mol Sci. 2024 Dec;25(23). PMC11641172, F6

C cycle pathways across different alpine grasslands. CBB: Calvin–Benson–Bassham cycle; 3HB: 3-hydroxybutyrate pathway; rTCA: reductive tricarboxylic acid pathway; WL: Wood–Ljungdahl pathway; acetyl-CoA: acetyl-CoA; TCA cycle: tricarboxylic acid cycle. The size of the pie chart represents the relative abundance of the metabolic pathway. Arrows indicate chemical reaction pathways. The direction of the arrows is from substrate to product in the chemical reaction. Different colors represent different pathways. Bidirectional arrows indicate reversible chemical reaction pathways. Dashed arrows indicate that there is no relevant gene (KO) information, hence there is no abundance for this pathway, and no pie chart is drawn. Arrows without pie charts represent that no relevant genes (KO) for this pathway were detected in the sample

Text mining of the figure suggests these Homo sapiens genes: BAAT, RTCA, CPQ, ADAM11, CCL22, DPEP1, SDC1
